Perelson1993 - HIVinfection_CD4Tcells_ModelA (BioModels BIOMD0000000874)

Organism: Homo sapiens
Publication: PMID 8096155
Annotated as: EFO:0000764, GO:0046718

This a model from the article:
Dynamics of HIV infection of CD4+ T cells.
Perelson AS, Kirschner DE, De Boer R. Math Biosci 1993 Mar;114(1):81-125 8096155 ,
Abstract:
We examine a model for the interaction of HIV with CD4+ T cells that considers four populations: uninfected T cells, latently infected T cells, actively infected T cells, and free virus. Using this model we show that many of the puzzling quantitative features of HIV infection can be explained simply. We also consider effects of AZT on viral growth and T-cell population dynamics. The model exhibits two steady states, an uninfected state in which no virus is present and an endemically infected state, in which virus and infected T cells are present. We show that if N, the number of infectious virions produced per actively infected T cell, is less a critical value, Ncrit, then the uninfected state is the only steady state in the nonnegative orthant, and this state is stable. For N > Ncrit, the uninfected state is unstable, and the endemically infected state can be either stable, or unstable and surrounded by a stable limit cycle. Using numerical bifurcation techniques we map out the parameter regimes of these various behaviors. oscillatory behavior seems to lie outside the region of biologically realistic parameter values. When the endemically infected state is stable, it is characterized by a reduced number of T cells compared with the uninfected state. Thus T-cell depletion occurs through the establishment of a new steady state. The dynamics of the establishment of this new steady state are examined both numerically and via the quasi-steady-state approximation. We develop approximations for the dynamics at early times in which the free virus rapidly binds to T cells, during an intermediate time scale in which the virus grows exponentially, and a third time scale on which viral growth slows and the endemically infected steady state is approached. Using the quasi-steady-state approximation the model can be simplified to two ordinary differential equations the summarize much of the dynamical behavior. We compute the level of T cells in the endemically infected state and show how that level varies with the parameters in the model. The model predicts that different viral strains, characterized by generating differing numbers of infective virions within infected T cells, can cause different amounts of T-cell depletion and generate depletion at different rates. Two versions of the model are studied. In one the source of T cells from precursors is constant, whereas in the other the source of T cells decreases with viral load, mimicking the infection and killing of T-cell precursors.(ABSTRACT TRUNCATED AT 400 WORDS)
This model was taken from the CellML repository and automatically converted to SBML.
The original model was: Perelson AS, Kirschner DE, De Boer R. (1993) - version=1.0
The original CellML model was created by:
Ethan Choi
The University of Auckland

Compartments: COMpartment (size 1)

Species
- T: initial 1000; UniProt P01730 CD4
- T_1: initial 0; UniProt P01730 CD4
- T_2: initial 0; UniProt P01730 CD4
- V: initial 0.001

Reactions
1. Production of CD4+ T cell: (nothing) => T
   rate = COMpartment * Function_for_production_of_CD4__T_cell(s, r, T)
2. Death of CD4+ T cell: T => (nothing)
   modifiers: V (raises the rate), T_1 (raises the rate), T_2 (raises the rate)
   rate = COMpartment * Function_for_death_of_CD4__T_cell(mu_T, k_1, V, T, r, T_1, T_2, T_max)
3. Production of Latently infected T cell: (nothing) => T_1
   modifiers: V (raises the rate), T (raises the rate)
   rate = COMpartment * Function_for_production_of_latently_infected_T_cell(k_1, V, T)
4. Death of Latently infected T cell: T_1 => (nothing)
   rate = COMpartment * Function_for_death_of_latently_infected_T_cell(mu_T, T_1, k_2)
5. Production of Actively infected T cell: (nothing) => T_2
   modifier: T_1 (raises the rate)
   rate = COMpartment * Function_for_production_of_actively_infected_T_cell(k_2, T_1)
6. Death of Actively infected T cell: T_2 => (nothing)
   rate = COMpartment * Function_for_death_of_Actively_infected_T_cell(mu_b, T_2)
7. Production of infectious virus particle: (nothing) => V
   modifier: T_2 (raises the rate)
   rate = COMpartment * Function_for_production_of_infectious_virus(N, mu_b, T_2)
8. Death of infectious virus particle: V => (nothing)
   modifier: T (raises the rate)
   rate = COMpartment * Function_for_Death_of_Infectious_Virus_particle(k_1, V, T, mu_V)

Rules and equations
- T_tot = T + T_1 + T_2

Functions
- Function_for_production_of_CD4__T_cell(s, r, T) = s + r * T
- Function_for_death_of_CD4__T_cell(mu_T, k_1, V, T, r, T_1, T_2, T_max) = mu_T * T + k_1 * V * T + r * T * (T + T_1 + T_2) / T_max
- Function_for_production_of_latently_infected_T_cell(k_1, V, T) = k_1 * V * T
- Function_for_death_of_latently_infected_T_cell(mu_T, T_1, k_2) = mu_T * T_1 + k_2 * T_1
- Function_for_production_of_actively_infected_T_cell(k_2, T_1) = k_2 * T_1
- Function_for_death_of_Actively_infected_T_cell(mu_b, T_2) = mu_b * T_2
- Function_for_production_of_infectious_virus(N, mu_b, T_2) = N * mu_b * T_2
- Function_for_Death_of_Infectious_Virus_particle(k_1, V, T, mu_V) = k_1 * V * T + mu_V * V

Parameters
s = 10; r = 0.03; T_max = 1500; mu_T = 0.02; k_1 = 2.4e-05; k_2 = 0.003; mu_b = 0.24; mu_V = 2.4; N = 1000